MNXR203093: reaction in the MetaNetX namespace

Reaction: GDP + a ribonucleoside 5'-diphosphate = GTP + a ribonucleoside 5'-phosphate
Not balanced or not checked.
Compounds:
- GDP (MNXM1103285; chebi:58189), C10H12N5O11P2, charge -3, SMILES NC1=NC2=C(N=CN2[C@@H]2O[C@H](COP(=O)([O-])OP(=O)([O-])[O-])[C@@H](O)[C@H]2O)C(=O)N1
- a ribonucleoside 5'-diphosphate (MNXM735700; chebi:57930), C5H8O10P2*, charge -3, SMILES [*][C@@H]1O[C@H](COP(=O)([O-])OP(=O)([O-])[O-])[C@@H](O)[C@H]1O
- GTP (MNXM1103553; chebi:37565), C10H12N5O14P3, charge -4, SMILES NC1=NC2=C(N=CN2[C@@H]2O[C@H](COP(=O)([O-])OP(=O)([O-])OP(=O)([O-])[O-])[C@@H](O)[C@H]2O)C(=O)N1
- a ribonucleoside 5'-phosphate (MNXM737908; chebi:58043), C5H8O7P*, charge -2, SMILES [*][C@@H]1O[C@H](COP(=O)([O-])[O-])[C@@H](O)[C@H]1O

The same reaction in each source database:
- Rhea 79887: a ribonucleoside 5'-phosphate + GTP = a ribonucleoside 5'-diphosphate + GDP
